Reaction: Fe(3+) (MNXM1370984) + Salmochelin-S2 (MNXM146229) = Salmochelin-S2-Fe-III (MNXM146230)
Not balanced or not checked.
Compounds:
- Fe(3+) (MNXM1370984; chebi:29034), Fe, charge 3, SMILES [Fe+3]
- Salmochelin-S2 (MNXM146229; biggM:salchs2)
- Salmochelin-S2-Fe-III (MNXM146230; biggM:salchs2fe)

The same reaction in each source database:
- BiGG: Salmochelin-S2-Fe-III = Iron (Fe3+) + Salmochelin-S2

Names: Salmochelin s2 Fe III sequestration

Source identifiers: BiGG SALCHS2FEexs
MetaNetX MNXR104248
